MNXR130063: aldose reductase

Reaction: 4-Methoxyphenylglyoxal (MNXM164308) + NADPH (MNXM738702) = 4-Methoxybenzoyl methanol (MNXM166400) + NADP(+) (MNXM5)
Not balanced or not checked.
EC numbers: 1.1.1.21 (aldose reductase)

The same reaction in each source database:
- SABIO-RK 10811: H+ + NADPH + 4-Methoxyphenylglyoxal = NADP+ + 4-Methoxybenzoyl methanol
